Kinetic measurements of one enzymatic reaction
Tetrahymena pyriformis: 20alpha-hydroxysteroid dehydrogenase (EC 1.1.1.149), P35430. Source: Purification and characterization of a novel dimeric 20 alpha-hydroxysteroid dehydrogenase from Tetrahymena pyriformis (PMID 8280099).
  forward direction; rate law Michaelis-Menten; recombinant; pH 6.5, 25 °C; Vmax/Km(17alpha,21-Dihydroxy-5beta-pregnane-3,11,20-trione) 1 l g^-1 s^-1, concentration(NADPH) 0.0001 M, Vmax 2.15e-05 mol s^-1 g^-1, Km(17alpha,21-Dihydroxy-5beta-pregnane-3,11,20-trione) 2e-05 M

Reaction: H+ + NADPH + 17alpha,21-Dihydroxy-5beta-pregnane-3,11,20-trione <-> NADP+ + 17alpha,20alpha,21-Trihydroxy-5beta-pregnane-3,11-dione (SABIO-RK)